EC 2.1.1.243: 2-ketoarginine methyltransferase (BRENDA)
Reaction: S-adenosyl-L-methionine + 5-guanidino-2-oxopentanoate = S-adenosyl-L-homocysteine + 5-guanidino-3-methyl-2-oxopentanoate
Class: Transferases > Transferring one-carbon groups > Methyltransferases
Synonyms: mrsA, S-adenosylmethionine-dependent methyltransferase, SAM-dependent methyltransferase
MetaCyc pathways: 3-methylarginine biosynthesis

Braun, S.D.; Hofmann, J.; Wensing, A.; Ullrich, M.S.; Weingart, H.; Voelksch, B.; Spiteller, D. Identification of the biosynthetic gene cluster for 3-methylarginine, a toxin produced by Pseudomonas syringae pv. syringae 22d/93 (2010), Appl. Environ. Microbiol., 76, 2500-2508.
Organisms: Pseudomonas syringae
Protein: mrsA (D5FKJ3) (pv. syringae 22d/93)
Natural substrates and products: S-adenosyl-L-methionine + 5-guanidino-2-oxopentanoate -> S-adenosyl-L-homocysteine + 5-guanidino-3-methyl-2-oxopentanoate
Substrates and products: S-adenosyl-L-methionine + 5-guanidino-2-oxopentanoate -> S-adenosyl-L-homocysteine + 5-guanidino-3-methyl-2-oxopentanoate (product: NMR and mass spectrometric product analysis)
Cofactors: S-adenosyl-L-methionine (dependent on)
Function: metabolism (the enzyme is involved inthe biosynthesis of the rare amino acid 3-methylarginine); physiological function (the enzyme is involved inthe biosynthesis of the rare amino acid 3-methylarginine, which is highly active against the closely related soybean pathogen Pseudomonas syringae pv. glycinea. Since these pathogens compete for the same habitat, Pss22d is a promising candidate for biocontrol of P. syringae pv. glycinea)
Variants: Tn5 transposon mutagenesis
pH optimum: 8.5 (assay at)
Temperature optimum: 28 °C (assay at)
Cloning: gene mrsA, DNA and amino acid sequence determination and analysis, sequences of genes mrsA and mrsB reveal an overlapping region in the start/stop sequences, sequence comparisons, mrsA-ATGA-mrsB, overexpression of the His-tagged MrsA in Escherichia coli strain BL21(DE3)
Purification: recombinant His-tagged MrsA from Escherichia coli strain BL21(DE3) by nickel affinity chromatography
Names used: mrsA; S-adenosylmethionine-dependent methyltransferase; SAM-dependent methyltransferase